Relations of Homo sapiens FKBP5 in Comparative Toxicogenomics Database, through Pathway Commons
Gene-to-gene relations here were derived automatically, often by joining two papers through a shared chemical. They need not mean that one gene acts on the other.

FKBP5 changes the state of NFKBIA [PMID 15571967].
FKBP5 has its expression controlled by BAG1 [PMID 20858459]; FGF2 [PMID 37664457]; INS [PMID 28628672]; NOG [PMID 27188386]; NR3C1; SOD2; TP53 [PMID 15016801].
FKBP5 has its state changed by ABCC1 [PMID 12018890, 23052202, 26598702]; AQP9 [PMID 15336539, 16968895, 19100828, 23563754, 25953102, 26598702]; CSF3 [PMID 22940758, 26598702]; OGA; SLC2A1 [PMID 17064664, 26598702].
FKBP5 is affected by 17beta-estradiol [PMID 17404688, 19484750, 19693291, 20660070, 22217510, 23183181 and 2 more]; 17beta-hydroxy-17-methylestra-4,9,11-trien-3-one [PMID 16751804, 17010675, 17152098, 21440447]; 17beta-hydroxy-5alpha-androstan-3-one [PMID 11751894, 18007998, 26558456, 27462449, 29581250]; 2,3,7,8-tetrachlorodibenzodioxine [PMID 22574217, 24680724, 34747641]; 3-isobutyl-1-methyl-7H-xanthine [PMID 28628672]; 4,4'-sulfonyldiphenol [PMID 28628672, 34186270]; 5-fluorouracil; Arsenic [PMID 33047385]; Arsenic Trioxide [PMID 25873331, 26598702]; Aurin [PMID 19255438]; Bisphenol B [PMID 34186270]; CD437 [PMID 12958071]; CGP 52608 [PMID 28238834]; Copper [PMID 20971185]; FR900359 [PMID 37730182]; Galiellalactone [PMID 30254184]; N-acetyl-L-cysteine [PMID 18829485]; Resveratrol [PMID 19167446]; S-(1,2-dichlorovinyl)-L-cysteine [PMID 35811015]; acrylamide [PMID 32763439]; aflatoxin B1 [PMID 27153756]; all-trans-retinoic acid [PMID 15498508, 20530235, 21934132, 33167477]; amphotericin B [PMID 28534445]; antimycin A [PMID 33512557]; atazanavir sulfate [PMID 32152650].
FKBP5 is affected by atenolol [PMID 19915711]; benzene [PMID 15036117]; benzo[a]pyrene [PMID 27901495]; benzo[a]pyrene diol epoxide I [PMID 20382639]; bicalutamide [PMID 28500234]; bis(2-chloroethyl) sulfide [PMID 31515601]; bis(2-ethylhexyl) phthalate [PMID 31163220]; bisphenol A [PMID 18007998, 26364221, 26427651, 29275510, 29458080, 30826544 and 3 more]; bisphenol F [PMID 34186270]; bortezomib [PMID 20977926]; butan-1-ol [PMID 29432896]; cadmium dichloride [PMID 18560533]; caffeine [PMID 35688186]; calcitriol [PMID 21592394]; chenodeoxycholic acid [PMID 32152650]; chlorpromazine [PMID 21034739]; ciclopirox [PMID 19255438]; cobalt dichloride [PMID 19320972]; colforsin daropate hydrochloride [PMID 19255438]; copper(II) sulfate [PMID 19549813]; cortisol [PMID 11751894, 21267416, 27462449]; cosmetic [PMID 33325755]; coumestrol [PMID 19167446]; cyclosporin A [PMID 20106945, 32152650]; dapsone [PMID 21440447].
FKBP5 is affected by deoxycholic acid [PMID 32152650]; dexamethasone [PMID 12732289, 15679045, 16144937, 17690134, 19255438, 20032058 and 11 more]; dimethylarsinic acid [PMID 23192986]; dorsomorphin [PMID 27188386]; doxorubicin [PMID 29803840]; entinostat [PMID 26272509, 27188386]; enzalutamide [PMID 32184358]; enzyme inhibitor [PMID 23301498]; flame retardant [PMID 33325755]; glycochenodeoxycholic acid [PMID 32152650]; glycocholic acid [PMID 32152650]; glycodeoxycholic acid [PMID 32152650]; hexadecanoic acid [PMID 28073184]; indometacin [PMID 28628672]; lipopolysaccharide [PMID 21034739, 35811015]; medroxyprogesterone acetate [PMID 19146866, 20843944]; mercury dibromide [PMID 26272509, 27188386]; methylarsonic acid [PMID 23192986]; mifepristone [PMID 17690134]; nefazodone [PMID 32152650]; niclosamide [PMID 28500234]; norethisterone acetate [PMID 22217510]; paracetamol [PMID 29067470]; perfluorooctane-1-sulfonic acid [PMID 27153767]; perfluorooctanoic acid [PMID 33325755].
FKBP5 is affected by phenobarbital [PMID 19159669]; phenylmercury acetate [PMID 26272509, 27188386]; phorbol 13-acetate 12-myristate [PMID 20858459]; phytoestrogen [PMID 33325755]; picoxystrobin [PMID 33512557]; plasticiser [PMID 33325755]; progesterone [PMID 11751894, 17404688, 18037150, 19693291, 20660070, 20864642 and 3 more]; quinomethionate [PMID 15387888]; raloxifene hydrochloride [PMID 22217510]; silicon dioxide [PMID 25895662]; silver molecular entity [PMID 29703973]; sodium arsenite [PMID 17682005, 23192986, 25873331, 28595984, 34032870]; tamibarotene [PMID 15498508]; testosterone [PMID 11751894, 19693291, 20403060, 21592394, 27462449]; testosterone enanthate [PMID 17440010]; tibolone [PMID 22217510]; triclosan [PMID 30510588]; urethane [PMID 28818685]; valproic acid [PMID 23179753, 25064622, 25979313].
FKBP5 is in a complex with PINK1; RORA.